Curated chemical-gene interactions, Comparative Toxicogenomics Database
Organism: Homo sapiens

Interactions in context:
- the compound inhibits the reaction [LIF protein results in increased activity of CEBPD protein] (PMID 22905257)
- the compound inhibits the reaction [LIF protein results in increased activity of ICAM1 protein] (PMID 22905257)
- the compound affects the reaction [JAK1 protein results in increased phosphorylation of LIF protein] (PMID 22905257)
- the compound inhibits the reaction [LIF protein results in increased activity of STAT3 protein] (PMID 22905257)

Compound: 1-nitrosocyclohexyl acetate (MeSH C554428)
